Curated chemical-gene interactions, Comparative Toxicogenomics Database
Organism: Homo sapiens

The compound results in decreased activity of protein:
- KCNH2 (PMID 21158687)

Interactions in context:
- the compound affects the reaction [SLC22A5 protein results in increased uptake of Carnitine] (PMID 16928358)
- UGT1A1 protein results in increased glucuronidation of the compound (PMID 15769885)
- UGT1A3 protein results in increased glucuronidation of the compound (PMID 15769885)
- UGT1A7 protein results in increased glucuronidation of the compound (PMID 15769885)
- UGT1A9 protein results in increased glucuronidation of the compound (PMID 15769885)

Compound: grepafloxacin (MeSH C075375)
